A lipid-related gene of Drosophila melanogaster (LIPID MAPS Proteome Database).

EC Number: 1.14.-.-
Catalytic Activity: RH + reduced flavoprotein + O(2) = ROH + oxidized flavoprotein + H(2)O.
Cofactor: Name=heme; Xref=ChEBI:CHEBI:30413; Evidence={ECO:0000250};
Function: May be involved in the metabolism of insect hormones and in the breakdown of synthetic insecticides. {ECO:0000250}.
Similarity: Belongs to the cytochrome P450 family. {ECO:0000305}.
Subcellular Location: Endoplasmic reticulum membrane {ECO:0000305}; Peripheral membrane protein {ECO:0000305}. Microsome membrane {ECO:0000305}; Peripheral membrane protein {ECO:0000305}.
GO function: heme binding (IEA); iron ion binding (IEA); monooxygenase activity (IEA); oxidoreductase activity, acting on paired donors, with incorporation or reduction of molecular oxygen (IEA)
GO process: lipid metabolic process (IMP)
GO component: endoplasmic reticulum (IEA); membrane (IEA)
Domains: Cytochrome P450; Cytochrome P450, E-class, group I; Cytochrome P450, conserved site

This is Cyp4g1, Cytochrome P450-4g1 (Drosophila melanogaster).